MNXR168142: reaction in the MetaNetX namespace

Reaction: 3-oxohexanoyl-[ACP] + CO2 + CoA = butanoyl-CoA + carboxyacetyl-[acyl-carrier protein]
Not balanced or not checked.

The same reaction in each source database:
- Rhea 42248: butanoyl-CoA + malonyl-[ACP] + H(+) = 3-oxohexanoyl-[ACP] + CO2 + CoA
